GINS complex subunit 1
KEGG ortholog K10732
Symbol: GINS1, PSF1

## Diseases
* Combined immunodeficiency (H00093)

## Functional classification
* KEGG Orthology (KO) > Brite Hierarchies > Protein families: genetic information processing > DNA replication proteins
* DNA replication proteins > Eukaryotic type > DNA Replication Initiation Factors > GINS complex

## Genes in model organisms
* Homo sapiens (human): GINS1
* Mus musculus (house mouse): Gins1
* Drosophila melanogaster (fruit fly): Psf1
* Caenorhabditis elegans (nematode): psf-1
* Saccharomyces cerevisiae (budding yeast): PSF1
* Arabidopsis thaliana (thale cress): PSF1
* Rattus norvegicus (rat): Gins1
* Danio rerio (zebrafish): gins1
* Schizosaccharomyces pombe (fission yeast): psf1
* Oryza sativa japonica (Japanese rice): 9268604

## References
* Takayama Y et al. GINS, a novel multiprotein complex required for chromosomal DNA replication in budding yeast. Genes Dev 17:1153-65 (2003) doi:10.1101/gad.1065903
